Ortholog: trans-4-hydroxy-L-proline dehydratase
KEGG ortholog K23121
Symbol: pflD
EC: 4.2.1.172

[Reactions catalysed]
- Hydroxyproline <=> (S)-1-Pyrroline-5-carboxylate + H2O (R11819)

[Pathways]
- Arginine and proline metabolism (map00330)
- Metabolic pathways (map01100)

[Functional classification]
- Enzymes > 4. Lyases > 4.2  Carbon-oxygen lyases > 4.2.1  Hydro-lyases > 4.2.1.172  trans-4-hydroxy-L-proline dehydratase

[Cross-references]
- COG: COG1882

[References]
- Levin BJ et al. A prominent glycyl radical enzyme in human gut microbiomes metabolizes trans-4-hydroxy-l-proline. Science 355:eaai8386 (2017) PMID:28183913
